Curated chemical-gene interactions, Comparative Toxicogenomics Database
Organism: Rattus norvegicus

The compound results in increased expression of protein:
- Myc (PMID 2009323)

Interactions in context:
- the compound inhibits the reaction [Hydrocortisone results in increased expression of TAT protein] (PMID 6120038)

Compound: beryllium sulfate (MeSH C020711)
